CKAP5 (Homo sapiens): relations recorded in Comparative Toxicogenomics Database
Pathway Commons computed the links between genes from records about chemicals. Many just mean that two genes share a chemical or a treatment in the cited papers.

CKAP5 has its expression controlled by INS [PMID 28628672].
CKAP5 has its state changed by AQP7 [PMID 11972053, 32406909]; AQP9 [PMID 11972053, 19341753, 32406909]; AS3MT [PMID 28537708, 32406909]; CTSL [PMID 23968587, 32406909]; GSTO1 [PMID 16930657, 32406909]; OGA; PNP [PMID 12928150, 19248796, 32406909]; SLCO1B1 [PMID 16479312, 32406909].
CKAP5 is affected by (-)-epigallocatechin 3-gallate [PMID 22079256]; 2,2',5,5'-tetrachlorobiphenyl [PMID 21703328]; 2,4-dibromophenyl 2,4,6-tribromophenyl ether [PMID 31675489]; 3-isobutyl-1-methyl-7H-xanthine [PMID 28628672]; 4,4'-sulfonyldiphenol [PMID 34186270]; Bisphenol B [PMID 34186270]; CGP 52608 [PMID 28238834]; Enterolactone [PMID 19167446]; FR900359 [PMID 37730182]; Resveratrol [PMID 23557933]; acrolein [PMID 32699268]; alpha-pinene [PMID 32699268]; aristolochic acid A [PMID 33212167]; arsenite(3-) [PMID 32406909]; atrazine [PMID 22378314, 25929836]; benzo[a]pyrene diol epoxide I [PMID 19150397, 20382639]; bisphenol A [PMID 31629898, 31675489, 37567409]; bisphenol F [PMID 28628672, 34186270]; cisplatin [PMID 27392435, 27594783]; copper(II) oxide [PMID 22077320]; copper(II) sulfate [PMID 19549813]; coumarin [PMID 35688186]; coumestrol [PMID 19167446]; deoxynivalenol [PMID 31863870]; dexamethasone [PMID 28628672].
CKAP5 is affected by enzyme inhibitor [PMID 23301498]; indometacin [PMID 28628672]; ivermectin [PMID 32959892]; menadione [PMID 20044591]; ozone [PMID 32699268]; paracetamol [PMID 21420995, 22230336]; phenol red [PMID 31629898]; potassium chromate [PMID 22079256]; ribonucleotide; sodium arsenite [PMID 30528433]; testosterone [PMID 33359661]; tetrahydropalmatine [PMID 20109541]; valproic acid [PMID 23179753]; volatile organic compound [PMID 32699268].
CKAP5 is in a complex with G3BP1; RORA.